Txnl4a (MGI:MGI:1351613)
GO-CAM causal activity model. Organism: Mus musculus.

Annotated activities:
- Txnl4a has no recorded molecular function [GO_REF:0000015]
Other statements:
- Txnl4a (located in cytoplasm) [PMID 18559850]
- Txnl4a (located in nucleus) [PMID 18559850]
- Txnl4a (part of U5 snRNP) [PMID 10610776]